MNXR112852: UDPglucuronate beta-D-glucuronosyltransferase (acceptor-unspecific)

Reaction: UDP + acceptor beta-D-glucuronoside = UDP-alpha-D-glucuronate + Acceptor
Not balanced or not checked.
Compounds:
- UDP (MNXM1102128; chebi:58223), C9H11N2O12P2, charge -3, SMILES O=C1C=CN([C@@H]2O[C@H](COP(=O)([O-])OP(=O)([O-])[O-])[C@@H](O)[C@H]2O)C(=O)N1
- acceptor beta-D-glucuronoside (MNXM166849; chebi:132367), C6H8O6*, charge -1, SMILES [*][C@@H]1O[C@H](C(=O)[O-])[C@@H](O)[C@H](O)[C@H]1O
- UDP-alpha-D-glucuronate (MNXM1104890; chebi:58052), C15H19N2O18P2, charge -3, SMILES O=C1C=CN([C@@H]2O[C@H](COP(=O)([O-])OP(=O)([O-])O[C@H]3O[C@H](C(=O)[O-])[C@@H](O)[C@H](O)[C@H]3O)[C@@H](O)[C@H]2O)C(=O)N1
- Acceptor (MNXM90227; keggC:C19645)
EC numbers: 2.4.1.17 (glucuronosyltransferase)

The same reaction in each source database:
- KEGG R09428 (UDPglucuronate beta-D-glucuronosyltransferase (acceptor-unspecific)): UDP-glucuronate + Acceptor <=> UDP + Acceptor beta-D-glucuronoside
- ModelSEED rxn16265 (UDPglucuronate beta-D-glucuronosyltransferase (acceptor-unspecific); R09428): UDPglucuronate + Aglycon = UDP + Acceptor beta-D-glucuronoside
